Immunomodulatory approaches for the treatment and prevention of neonatal sepsis
Immunomodulation to Prevent or Treat Neonatal Sepsis: Past, Present, and Future. Simone S. Schüller, et al. Front Pediatr. 2018;6:199. PMC6060673, F1

Immunomodulatory approaches for the treatment and prevention of neonatal sepsis. (A) PTX, a phosphodiesterase inhibitor, mediates most of its functions by enhanced cyclic AMP (cAMP) due to a reduced degradation of cAMP (, ). Relatively high concentrations of adenosine are present in neonatal blood plasma and neonatal mononuclear cells demonstrate increased sensitivity to the cAMP-mediated inhibitory effects of adenosine (, ). As immunomodulatory properties of PTX are mediated via adenosine-dependent pathways, adenosine and PTX in combination, lead to a profound inhibitory effect on pro-inflammatory cytokine production (). On neonatal APCs, PTX demonstrates anti-inflammatory properties by (1) down-regulating TLR4 expression and signaling, (2) downregulation of surface molecules such as CD14 and CD11b, and (3) inhibition of inflammatory cytokine production (). (B) The microbiome of premature infants has a smaller proportion of beneficial bacteria and higher numbers of pathogenic bacteria compared to term infants, likely owing to higher frequencies of cesarean sections, antibiotic use, exposure to the hospital environment, and artificial feeding (). The administration of probiotics up-regulates local and systemic immunity by (1) decreasing proinflammatory cytokines, (2) increasing the production of anti-inflammatory cytokines, and (3) decreasing the permeability of the gut to bacteria and toxins (). (C) Human milk contains a range of distinct bioactive molecules that protect against infection and inflammation including immunoglobulins, long-chain PUFAs, and LF. Among them, the antimicrobial and immunomodulatory effects of lactoferrin are best studied: (1) Inhibition of bacterial adhesion and biofilm formation (–), (2) binding of endotoxins from intestinal pathogens (), (3) blocking of receptors essential for epithelial invasion of microbes () thereby (4) prevention of bacterial translocation (), (5) promotion of anergic/anti-inflammatory effects in LPS or LTA stimulated macrophages by TLR expression and pathway interference (, ).

Possible Homo sapiens genes, matched automatically to the figure's text: TLR4, CD14, TH, CXCL8, IL1B, IL6
